Signaling without Wnt (Drosophila) ( Drosophila Wingless/Wnt signaling pathway Diagram )

Organism: Drosophila melanogaster
Source: INOH (Pathway Commons 12) P233

PMID: 15473860

Sub-pathways:
- Beta catenin degradation signaling (Drosophila) ( Drosophila Wingless/Wnt signaling pathway Diagram )

Steps in order:

Step 1. Binding
Inputs: Groucho + Pangolin
Outputs: Groucho:Pangolin
Location: nucleus
Where:
  Groucho: any of TLE4, TLE3, TLE2, TLE1
  Groucho:Pangolin = complex of Pangolin, Groucho
PMID: 9783586
Leads to: step 2

Step 2. Binding
Inputs: Groucho:Pangolin + Wnt target gene {form 3}
Outputs: Groucho:Pangolin and DNA
Location: nucleus
Where:
  Wnt target gene {form 3} = complex of regulatory region of Wnt target gene (IMR_0001981), coding region of Wnt target gene (IMR_0003029)
  Groucho:Pangolin and DNA = complex of Wnt target gene {form 3}, Groucho:Pangolin
PMID: 15473860

Members (sub-pathways included) (7): Apc, Axn, SkpA, arm, pan, sgg, slmb
Homo sapiens genes: CUL1, IMR_0000971, IMR_0001981, IMR_0003029, TLE1, TLE2, TLE3, TLE4